Organism: Homo sapiens
Source: CollecTRI2
Regulator class: DNA-binding transcription factor
Content: signed links from curated resources and from text mining of abstracts (ExTRI2); counts in brackets are statements of an increase or a decrease

Activated targets (57):
- ANXA2 (annexin A2): ExTRI2; PMID 21725997
- APOBEC3B (apolipoprotein B mRNA editing enzyme catalytic subunit 3B): ExTRI2; PMID 30631898
- AQP4 (aquaporin 4): ExTRI2 (3 up, 0 down); PMID 35764613
- ATF4 (activating transcription factor 4): ExTRI2; PMID 26797758
- BCAS3 (BCAS3 microtubule associated cell migration factor): ExTRI2, TRRUST (6 up, 0 down); PMID 16617102, 16855396
- BCL2 (BCL2 apoptosis regulator): ExTRI2; PMID 26728277
- BCL2L1 (BCL2 like 1): ExTRI2, TRRUST (3 up, 0 down); PMID 11948399, 15226262
- CCND1 (cyclin D1): ExTRI2 (4 up, 0 down); PMID 20547755, 30139027, 15226262, 26229486, 21595884, 26359099
- CD4 (CD4 molecule): ExTRI2; PMID 21725997
- CDKN2A (cyclin dependent kinase inhibitor 2A): TRRUST; PMID 21555589
- CHEK1 (checkpoint kinase 1): ExTRI2; PMID 20427275
- CLSPN (claspin): ExTRI2; PMID 20427275
- CRY1 (cryptochrome circadian regulator 1): ExTRI2; PMID 24089055
- CTNNB1 (catenin beta 1): ExTRI2 (3 up, 0 down); PMID 36457544, 26359099, 22270359
- CTSB (cathepsin B): ExTRI2; PMID 30027683
- CXCL1 (C-X-C motif chemokine ligand 1): ExTRI2, SIGNOR (3 up, 0 down); PMID 18719363
- CXCL2 (C-X-C motif chemokine ligand 2): ExTRI2; PMID 20702415
- EGFR (epidermal growth factor receptor): TRRUST; PMID 11948399
- ELANE (elastase, neutrophil expressed): ExTRI2; PMID 30642362
- EPCAM (epithelial cell adhesion molecule): ExTRI2 (4 up, 0 down); PMID 26698569
- ERBB2 (erb-b2 receptor tyrosine kinase 2): ExTRI2; PMID 28288133
- FASLG (Fas ligand): ExTRI2; PMID 24120950
- FLT1 (fms related receptor tyrosine kinase 1): ExTRI2; PMID 24265228
- FMNL1 (formin like 1): ExTRI2; PMID 30013189
- FOSB (FosB proto-oncogene, AP-1 transcription factor subunit): ExTRI2; PMID 21258411
- H2AX (H2A.X variant histone): ExTRI2; PMID 20427275
- HAS2 (hyaluronan synthase 2): ExTRI2; PMID 30867845
- HIF1A (hypoxia inducible factor 1 subunit alpha): ExTRI2, GEREDB (11 up, 1 down); PMID 18362831, 25705708, 28808223, 16969516, 30651530, 35764613, 16511565
- HMMR (hyaluronan mediated motility receptor): ExTRI2, NTNU Curated (3 up, 0 down); PMID 22203674, 24014614
- IL1B (interleukin 1 beta): ExTRI2 (3 up, 0 down); PMID 20702415, 26970310, 29024573
- IL6 (interleukin 6): ExTRI2 (2 up, 0 down); PMID 37892177, 26970310
- IQGAP1 (IQ motif containing GTPase activating protein 1): ExTRI2; PMID 29125886
- KDM8 (lysine demethylase 8 (putative)): ExTRI2; PMID 32678829
- LDHA (lactate dehydrogenase A): ExTRI2 (2 up, 0 down); PMID 31570164
- MNAT1 (MNAT1 component of CDK activating kinase): ExTRI2, TRRUST; PMID 12527756
- MYD88 (MYD88 innate immune signal transduction adaptor): ExTRI2; PMID 20702415
- NFE2L2 (NFE2 like bZIP transcription factor 2): ExTRI2; PMID 36786127
- NOS2 (nitric oxide synthase 2): ExTRI2, TRRUST (2 up, 0 down); PMID 20022949
- PAX5 (paired box 5): ExTRI2, Pavlidis2021 (6 up, 0 down); PMID 17671180, 25948590
- PRKAB1 (protein kinase AMP-activated non-catalytic subunit beta 1): ExTRI2; PMID 29130361
- PTGS2 (prostaglandin-endoperoxide synthase 2): ExTRI2; PMID 30651530
- QRSL1 (glutaminyl-tRNA amidotransferase subunit QRSL1): ExTRI2; PMID 12650603
- RPS6KA2 (ribosomal protein S6 kinase A2): ExTRI2; PMID 31783401
- RRM2B (ribonucleotide reductase regulatory TP53 inducible subunit M2B): ExTRI2, GEREDB; PMID 19837670
- SNAI1 (snail family transcriptional repressor 1): ExTRI2, TRRUST, SIGNOR, GEREDB (5 up, 1 down); PMID 18719363, 23371285
- SNAI2 (snail family transcriptional repressor 2): ExTRI2, TRRUST, SIGNOR, GEREDB (6 up, 0 down); PMID 18719363, 23371285
- STAT3 (signal transducer and activator of transcription 3): ExTRI2 (2 up, 0 down); PMID 23580571
- SUMO2 (small ubiquitin like modifier 2): ExTRI2, TRRUST (2 up, 0 down); PMID 21965678
- TH (tyrosine hydroxylase): ExTRI2 (4 up, 0 down); PMID 21368136, 27044752
- TNF (tumor necrosis factor): ExTRI2 (3 up, 0 down); PMID 37892177, 20702415, 26970310
- TNFRSF6B (TNF receptor superfamily member 6b): ExTRI2; PMID 30537218
- TWIST1 (twist family bHLH transcription factor 1): ExTRI2; PMID 23580571
- UBAP2 (ubiquitin associated protein 2): ExTRI2; PMID 30314706
- VEGFA (vascular endothelial growth factor A): ExTRI2, NTNU Curated (9 up, 0 down); PMID 16969516, 24265228, 28808223, 28651835, 30651530, 30396299
- VEGFC (vascular endothelial growth factor C): ExTRI2 (3 up, 0 down); PMID 21448429
- VIM (vimentin): ExTRI2, NTNU Curated (3 up, 1 down); PMID 23371285, 28418915, 30610787, 24424621
- WNT1 (Wnt family member 1): ExTRI2 (4 up, 2 down); PMID 20682799, 22270359

Repressed targets (45):
- NTN1 (netrin 1): ExTRI2; PMID 26154507
- ANXA10 (annexin A10): ExTRI2; PMID 37041757
- TJP1 (tight junction protein 1): ExTRI2 (0 up, 4 down); PMID 28418915, 35944414, 23371285
- RECK (reversion inducing cysteine rich protein with kazal motifs): ExTRI2 (0 up, 2 down); PMID 26083726
- NFATC1 (nuclear factor of activated T cells 1): ExTRI2; PMID 36786127
- PI3 (peptidase inhibitor 3): ExTRI2 (0 up, 2 down); PMID 30642362
- MTA2 (metastasis associated 1 family member 2): ExTRI2 (0 up, 3 down); PMID 30642362
- CLDN1 (claudin 1): ExTRI2; PMID 28418915
- NOS1 (nitric oxide synthase 1): ExTRI2 (0 up, 2 down); PMID 27603575
- IL10 (interleukin 10): ExTRI2; PMID 21725997
- FOS (Fos proto-oncogene, AP-1 transcription factor subunit): ExTRI2; PMID 36786127
- SMAD7 (SMAD family member 7): ExTRI2, TRRUST (0 up, 3 down); PMID 22841502
- BRCA1 (BRCA1 DNA repair associated): ExTRI2, TRRUST, NTNU Curated (0 up, 9 down); PMID 17922032
- MTA3 (metastasis associated 1 family member 3): ExTRI2, TRRUST, IntAct, SIGNOR, GEREDB (0 up, 8 down); PMID 18719363, 26028330, 15169784
- CTSK (cathepsin K): ExTRI2; PMID 36786127
- IFNG (interferon gamma): ExTRI2; PMID 21725997
- EREG (epiregulin): ExTRI2; PMID 12527756
- MIR455 (microRNA 455): ExTRI2; PMID 31492753
- HDAC2 (histone deacetylase 2): ExTRI2; PMID 17049840
- BCL11B (BCL11 transcription factor B): ExTRI2; PMID 16091750
- MMP2 (matrix metallopeptidase 2): ExTRI2 (1 up, 1 down); PMID 33059651, 26229486, 25153068
- EHMT2 (euchromatic histone lysine methyltransferase 2): ExTRI2, IntAct; PMID 26028330
- AKT1 (AKT serine/threonine kinase 1): ExTRI2 (1 up, 1 down); PMID 25447541
- SIX3 (SIX homeobox 3): ExTRI2, GEREDB, NTNU Curated (0 up, 7 down); PMID 17666527, 20682799
- SGK1 (serum/glucocorticoid regulated kinase 1): ExTRI2 (0 up, 4 down); PMID 28504714
- ESR1 (estrogen receptor 1): ExTRI2, TRRUST, GEREDB (1 up, 5 down); PMID 24413532, 11146623, 15226262, 21595884, 18681324, 12527756, 31519689, 16807247 and 1 more
- NR4A1 (nuclear receptor subfamily 4 group A member 1): ExTRI2; PMID 23831020, 33421904
- BAX (BCL2 associated X, apoptosis regulator): ExTRI2 (0 up, 2 down); PMID 19810103, 29587281
- CDKN1A (cyclin dependent kinase inhibitor 1A): ExTRI2, GEREDB (0 up, 5 down); PMID 20071335, 17914590, 19810103
- PTEN (phosphatase and tensin homolog): ExTRI2, TRRUST (0 up, 9 down); PMID 22700976, 25332143, 25447541
- ESR2 (estrogen receptor 2): ExTRI2 (0 up, 2 down); PMID 18719363
- TP53 (tumor protein p53): ExTRI2 (0 up, 5 down); PMID 25332143, 21336715, 25374266, 18282480, 20071335, 19837670, 19116762
- HDAC1 (histone deacetylase 1): ExTRI2, TRRUST, GEREDB (2 up, 1 down); PMID 23791785, 16511565, 17049840
- TAS2R64P (taste 2 receptor member 64, pseudogene): ExTRI2; PMID 21965678, 12431981
- CDH1 (cadherin 1): ExTRI2, TRRUST, SIGNOR, GEREDB (2 up, 22 down); PMID 18719363, 24424621, 23227138, 33059651, 26689197, 28231399, 28418915, 33953349 and 7 more
- TIMP2 (TIMP metallopeptidase inhibitor 2): ExTRI2 (1 up, 2 down); PMID 25153068
- ALOX15 (arachidonate 15-lipoxygenase): ExTRI2, TRRUST (1 up, 1 down); PMID 19198625, 35721535
- SIRT1 (sirtuin 1): ExTRI2; PMID 27935866, 20547755, 24089055
- DNMT3A (DNA methyltransferase 3 alpha): ExTRI2; PMID 28393842
- RHO (rhodopsin): ExTRI2; PMID 17666527
- NOS3 (nitric oxide synthase 3): ExTRI2; PMID 31049798
- EPHA2 (EPH receptor A2): ExTRI2, TRRUST, SIGNOR (0 up, 5 down); PMID 22184117
- MMP9 (matrix metallopeptidase 9): ExTRI2, TRRUST (3 up, 5 down); PMID 12431981, 33059651, 36786127, 21595884, 23343746, 26229486, 24424621, 26359099
- DDC (dopa decarboxylase): ExTRI2 (0 up, 2 down); PMID 32522342
- RNF144A (ring finger protein 144A): ExTRI2, TRRUST (0 up, 3 down); PMID 22184113

Targets with no sign in the literature, given a positive sign by the database's default rules (26):
- ATRX (ATRX chromatin remodeler): ExTRI2; PMID 32901005
- AXIN2 (axin 2): ExTRI2; PMID 34026424
- CDKN1C (cyclin dependent kinase inhibitor 1C): ExTRI2; PMID 20547755
- CXCL12 (C-X-C motif chemokine ligand 12): ExTRI2; PMID 27935866
- EPHA4 (EPH receptor A4): ExTRI2; PMID 27935866
- EZH2 (enhancer of zeste 2 polycomb repressive complex 2 subunit): ExTRI2; PMID 31811272
- FN1 (fibronectin 1): ExTRI2; PMID 26229486
- GNAI2 (G protein subunit alpha i2): GEREDB; PMID 20651739
- IGFBP3 (insulin like growth factor binding protein 3): ExTRI2; PMID 28393842
- IGFBP4 (insulin like growth factor binding protein 4): ExTRI2; PMID 36575438
- ITGB1 (integrin subunit beta 1): ExTRI2; PMID 30139027
- ITGB3BP (integrin subunit beta 3 binding protein): ExTRI2, TRRUST; PMID 15254226
- MIR34A (microRNA 34a): ExTRI2; PMID 36091792
- MYBL2 (MYB proto-oncogene like 2): ExTRI2; PMID 32901005
- MYC (MYC proto-oncogene, bHLH transcription factor): ExTRI2, TRRUST; PMID 12431981, 25374266
- PLAUR (plasminogen activator, urokinase receptor): ExTRI2; PMID 30139027
- PPARA (peroxisome proliferator activated receptor alpha): ExTRI2; PMID 35534547
- PRDM9 (PR/SET domain 9): ExTRI2; PMID 31811272
- SLC10A2 (solute carrier family 10 member 2): ExTRI2; PMID 24946903
- SOD2 (superoxide dismutase 2): ExTRI2; PMID 35534547
- TET1 (tet methylcytosine dioxygenase 1): ExTRI2; PMID 33953349
- TFF1 (trefoil factor 1): TRRUST; PMID 12431981
- TGFBR3 (transforming growth factor beta receptor 3): ExTRI2; PMID 27935866
- TGM2 (transglutaminase 2): NTNU Curated; PMID 21156794
- TRIB2 (tribbles pseudokinase 2): ExTRI2; PMID 27935866
- ZEB2 (zinc finger E-box binding homeobox 2): ExTRI2; PMID 33145366

Regulator: MTA1 (metastasis associated 1)
